Target: FGF9
Organism: Homo sapiens
Identifier: P31371
Protein name: Fibroblast growth factor 9

Regulation collected from pathway and interaction resources:
FGFR1 (Fibroblast growth factor receptor 1) acts on FGF9 [CellCall, HINT, HPRD, PhosphoPoint, Wang; PMID 14613973, 28757146, 10574949]
FGFR3 (Fibroblast growth factor receptor 3) acts on FGF9 [CellCall, CellPhoneDB, HINT, HPRD, PhosphoPoint, Wang; PMID 10574949, 8576175]
FGFR2 (Fibroblast growth factor receptor 2) acts on FGF9 [CellCall, HPRD, PhosphoPoint, Wang; PMID 8576175]
FGFR4 (Fibroblast growth factor receptor 4) acts on FGF9 [CellCall, HPRD, PhosphoPoint, Wang; PMID 8663044]
Signalling regulators without a cited paper, each activates FGF9: IFNG [Wang]
Signalling regulators without a cited paper, each inhibits FGF9: MAPK1, MAPK3, SRC [Wang]
CTNNB1 (Catenin beta-1) induces transcription of FGF9 [TFactS; PMID 12782598, 16452189]
FOXP3 (Forkhead box protein P3) regulates transcription of FGF9 [HTRIdb; PMID 20554955]
FUBP3 (Far upstream element-binding protein 3) regulates transcription of FGF9 [TRRUST; PMID 21252297]
MYC (Myc proto-oncogene protein) induces transcription of FGF9 [DoRothEA-A, HTRI, HTRIdb, RegNetwork, TRED, DoRothEA confidence A; PMID 12747840]
Transcription factors without a cited paper, each induces transcription of FGF9: ESR1 [KEGG-MEDICUS, PAZAR, DoRothEA confidence D]; ESR2 [KEGG-MEDICUS]
hsa-miR-140 targets the mRNA of FGF9 [miRTarBase; PMID 23401231, 33234721]
hsa-miR-182-5p targets the mRNA of FGF9 [miRTarBase; PMID 22917588]
hsa-miR-26a-5p targets the mRNA of FGF9 [miRTarBase; PMID 24015269]
hsa-miR-96 targets the mRNA of FGF9 [ncRDeathDB; PMID 23252827]
hsa-miR-96-3p targets the mRNA of FGF9 [ncRDeathDB; PMID 23252827]
Binding partners, no direction known: FGF9 [HINT, HPRD; PMID 11223514]

Intercellular roles and location: extracellular, intracellular, ligand, receptor, secreted
SignaLink pathways: Receptor tyrosine kinase